Organism: Shigella flexneri

Member: Glucose-1-phosphate thymidylyltransferase 2, gene rffH (SF3863), UniProt P61888, EC 2.7.7.24
  dTTP + alpha-D-glucose 1-phosphate + H(+) = dTDP-alpha-D-glucose + diphosphate [RHEA:15225]
  Cofactors: Mg(2+)
  Function: Catalyzes the formation of dTDP-glucose, from dTTP and glucose 1-phosphate, as well as its pyrophosphorolysis.
  Evidence for the pathway: by similarity
Member: Undecaprenyl-phosphate alpha-N-acetylglucosaminyl 1-phosphate transferase, gene wecA (SF3858), UniProt P0AC80, EC 2.7.8.33
  di-trans,octa-cis-undecaprenyl phosphate + UDP-N-acetyl-alpha-D-glucosamine = N-acetyl-alpha-D-glucosaminyl-di-trans,octa-cis-undecaprenyl diphosphate + UMP [RHEA:28090]
  Cofactors: Mg(2+), Mn(2+)
  Location: Cell inner membrane; Multi-pass membrane protein
  Function: Catalyzes the transfer of the GlcNAc-1-phosphate moiety from UDP-GlcNAc onto the carrier lipid undecaprenyl phosphate (C55-P), yielding GlcNAc-pyrophosphoryl-undecaprenyl (GlcNAc-PP-C55).
  Evidence for the pathway: by sequence model
Member: UDP-N-acetyl-D-mannosamine dehydrogenase, gene wecC (SF3861), UniProt P67067, EC 1.1.1.336
  UDP-N-acetyl-alpha-D-mannosamine + 2 NAD(+) + H2O = UDP-N-acetyl-alpha-D-mannosaminouronate + 2 NADH + 3 H(+) [RHEA:25780]
  Function: Catalyzes the four-electron oxidation of UDP-N-acetyl-D-mannosamine (UDP-ManNAc), reducing NAD(+) and releasing UDP-N-acetylmannosaminuronic acid (UDP-ManNAcA).
  Evidence for the pathway: by sequence model
Member: TDP-N-acetylfucosamine:lipid II N-acetylfucosaminyltransferase, gene wecF (SF3867), UniProt Q83PH8, EC 2.4.1.325
  beta-D-ManNAcA-(1->4)-alpha-D-GlcNAc-di-trans,octa-cis-undecaprenyl diphosphate + dTDP-4-acetamido-4,6-dideoxy-alpha-D-galactose = alpha-D-FucNAc4-(1->4)-beta-D-ManNAcA-(1->4)-D-GlcNAc-undecaprenyl diphosphate + dTDP + H(+) [RHEA:28759]
  Location: Cell inner membrane; Peripheral membrane protein
  Evidence for the pathway: by sequence model
Member: UDP-N-acetyl-D-mannosaminuronic acid transferase, gene wecG (SF3869), UniProt Q83IX5, EC 2.4.1.180
  UDP-N-acetyl-alpha-D-mannosaminouronate + N-acetyl-alpha-D-glucosaminyl-di-trans,octa-cis-undecaprenyl diphosphate = beta-D-ManNAcA-(1->4)-alpha-D-GlcNAc-di-trans,octa-cis-undecaprenyl diphosphate + UDP + H(+) [RHEA:28366]
  Function: Catalyzes the synthesis of Und-PP-GlcNAc-ManNAcA (Lipid II), the second lipid-linked intermediate involved in enterobacterial common antigen (ECA) synthesis.
  Evidence for the pathway: by sequence model
Member: Lipid III flippase, gene wzxE (SF3866), UniProt P0AAA8
  Location: Cell inner membrane; Multi-pass membrane protein
  Function: Mediates the transbilayer movement of Und-PP-GlcNAc-ManNAcA-Fuc4NAc (lipid III) from the inner to the outer leaflet of the cytoplasmic membrane during the assembly of enterobacterial common antigen (ECA).
  Evidence for the pathway: by sequence model
Member: Probable ECA polymerase, gene wzyE (SF3868), UniProt Q83IX6
  Location: Cell inner membrane; Multi-pass membrane protein
  Function: Probably involved in the polymerization of enterobacterial common antigen (ECA) trisaccharide repeat units.
  Evidence for the pathway: by sequence model
Member: ECA polysaccharide chain length modulation protein, gene wzzE (SF3859), UniProt P0AG02
  Location: Cell inner membrane; Multi-pass membrane protein
  Function: Modulates the polysaccharide chain length of enterobacterial common antigen (ECA).
  Evidence for the pathway: by sequence model

Pathway: enterobacterial common antigen biosynthesis (bacterial outer membrane biogenesis) in Shigella flexneri.
